Organism: Homo sapiens
Source: UniProt tissue, tissue

Members (6):
1. GPRC5B, NIPBL, OXER1, PGLYRP1, SERINC5, SIL1

Category: Peripheral leukocyte